Reaction: H2O + N-Benzyloxycarbonyl-L-asparagine <-> NH3 + N-Benzyloxycarbonyl-L-aspartate (SABIO-RK)